ammonium 2,3,3,3-tetrafluoro-2-(heptafluoropropoxy)-propanoate
Bos taurus, Comparative Toxicogenomics Database, MeSH C000611729

Ammonium 2,3,3,3-tetrafluoro-2-(heptafluoropropoxy)-propanoate binds to protein:
- ALB (PMID 38518100)
